FXYD2 mechanism in mepivacaine-induced myocardial cell injury
Knockdown of FXYD2 inhibits mepivacaine-induced cardiomyocyte injury by activating the PI3K/AKT signaling pathway. Liping Cheng, et al. Eur J Med Res. 2026;31(NA). PMC12829063, F6

Schematic diagram of FXYD2 mechanism in mepivacaine-induced myocardial cell injury. Schematic representation of the proposed role of FXYD2 in mepivacaine-induced cellular responses. The diagram illustrates that mepivacaine exposure upregulates FXYD2 expression, which in turn activates the PI3K/AKT signaling pathway. This activation contributes to mitochondrial dysfunction and ER stress, ultimately leading to cell apoptosis. ER endoplasmic reticulum

Text mining of the figure suggests these Homo sapiens genes: FXYD2, AKT1, AKT2, AKT3, PIK3CA, PIK3CB, PIK3CD, PIK3CG, PIK3R3, PIK3R4, PIK3R5, PIK3R6, PIK3R1, PIK3R2
